Chorismate biosynthesis in Blochmanniella floridana

Class: Metabolic intermediate biosynthesis

Sub-pathway: chorismate from D-erythrose 4-phosphate and phosphoenolpyruvate
Step 2 of 7: 3-dehydroquinate synthase, gene aroB (Bfl571), UniProt Q7VRN3, EC 4.2.3.4
  7-phospho-2-dehydro-3-deoxy-D-arabino-heptonate = 3-dehydroquinate + phosphate [RHEA:21968]
  Cofactors: NAD(+), Co(2+), Zn(2+)
  Location: Cytoplasm
  Evidence for the pathway: by sequence model
Step 3 of 7: 3-dehydroquinate dehydratase, gene aroQ (Bfl293), UniProt Q7VRC5, EC 4.2.1.10
  3-dehydroquinate = 3-dehydroshikimate + H2O [RHEA:21096]
  Evidence for the pathway: by sequence model
Step 4 of 7: Shikimate dehydrogenase (NADP(+)), gene aroE (Bfl221), UniProt Q7VQB8, EC 1.1.1.25
  shikimate + NADP(+) = 3-dehydroshikimate + NADPH + H(+) [RHEA:17737]
  Evidence for the pathway: by sequence model
Step 5 of 7: Shikimate kinase, gene aroK (Bfl572), UniProt Q7VRN2, EC 2.7.1.71
  shikimate + ATP = 3-phosphoshikimate + ADP + H(+) [RHEA:13121]
  Cofactors: Mg(2+)
  Location: Cytoplasm
  Function: Catalyzes the specific phosphorylation of the 3-hydroxyl group of shikimic acid using ATP as a cosubstrate.
  Evidence for the pathway: by sequence model
Step 6 of 7: 3-phosphoshikimate 1-carboxyvinyltransferase, gene aroA (Bfl382), UniProt Q7VR41, EC 2.5.1.19
  3-phosphoshikimate + phosphoenolpyruvate => 5-O-(1-carboxyvinyl)-3-phosphoshikimate + phosphate [RHEA:21256]
  Location: Cytoplasm
  Function: Catalyzes the transfer of the enolpyruvyl moiety of phosphoenolpyruvate (PEP) to the 5-hydroxyl of shikimate-3-phosphate (S3P) to produce enolpyruvyl shikimate-3-phosphate and inorganic phosphate.
  Evidence for the pathway: by sequence model
Step 7 of 7: Chorismate synthase, gene aroC (Bfl500), UniProt Q7VRU6, EC 4.2.3.5
  5-O-(1-carboxyvinyl)-3-phosphoshikimate = chorismate + phosphate [RHEA:21020]
  Cofactors: FMNH2
  Function: Catalyzes the anti-1,4-elimination of the C-3 phosphate and the C-6 proR hydrogen from 5-enolpyruvylshikimate-3-phosphate (EPSP) to yield chorismate, which is the branch point compound that serves as the starting substrate for the three terminal pathways of aromatic amino acid biosynthesis. This reaction introduces a second double bond into the aromatic ring system.
  Evidence for the pathway: by sequence model
